A KEGG ortholog group

## Functional classification
- KEGG Orthology (KO) > Brite Hierarchies > Protein families: genetic information processing > Transcription factors
- Transcription factors > Prokaryotic type > Helix-turn-helix > AraC family

The ortholog described above: AraC family transcriptional regulator
KEGG ortholog K13652

## Cross-references
- COG: COG2207 COG3449
